Metalloprotease-Disintegrin ADAM8 Alters the Tumor Suppressor miR-181a-5p Expression Profile in Glioblastoma Thereby Contributing to Its Aggressiveness
The Metalloprotease-Disintegrin ADAM8 Alters the Tumor Suppressor miR-181a-5p Expression Profile in Glioblastoma Thereby Contributing to Its Aggressiveness. Agnes Schäfer, et al. Front Oncol. 2022;12:826273. PMC8964949, F6

Sketch of ADAM8-dependent effects caused by regulation of miR-181a-5p in GBM cells. ADAM8 with homologous domains including the metalloprotease domain (MP), the disintegrin/cysteine-rich domain (DC), the EGF-like domain (EGF), the transmembrane (TM), and the cytoplasmic domain (CD). ADAM8 activates intracellular signaling cascades by STAT3 and MAPK in the presence of the cytoplasmic domain. ADAM8/STAT3/miR-181a/SPP1 axis: ADAM8 dependent STAT3 activation downregulates miR-181a-5p, as miR-181a-5p targets SPP1, disinhibition of SPP1 leads to several tumor progressing effects such as induction of angiogenesis and enhanced immune cell recruitment. ADAM8/MAPK/MMP9 axis: ADAM8 activates the MAPK pathway, the transcription factor CREB-1 induces MMP9 transcription and inhibits miR-181a-5p transcription. MMP9 promotes tumor cell proliferation and invasion. By targeting CREB-1, ERK2, and MEK1, miR-181a-5p downregulates MMP9 expression most likely by an indirect mechanism. Created with BioRender.com.

Text mining of the figure suggests these Homo sapiens genes: EGF, STAT3, ADAM8, SPP1, MMP9
